Organism: Vibrio salmonicida LFI1238
Source: RegPrecise 3
Regulator type: Transcription factor
Regulation mode: repressor (activator)
Size: 9 genes in 8 operons
Method: comparative genomics reconstruction; positions are relative to the first gene's start codon

Regulated operons:
- fabA. Sites: AACTGGTTTAACCAGAG at -86 (score 4.6); AGCTGATCAGACTTGAT at -71 (score 4.2). Genes: fabA (VSAL_I1556): 3-hydroxydecanoyl-[acyl-carrier-protein] dehydratase (EC 4.2.1.60).
- fadI. Site: TTGAGGTCTGACCACTA at -43 (score 4.6). Genes: fadI (VSAL_I2268): 3-ketoacyl-CoA thiolase (EC 2.3.1.16).
- fadL. Site: TAGTGGTCGGATTTGTC at -128 (score 3.3). Genes: fadL (VSAL_I2269): Long-chain fatty acid transport protein.
- fadH. Site: TTCTGGTCTGACCACAA at -39 (score 5.1). Genes: fadH (VSAL_I2156): 2,4-dienoyl-CoA reductase [NADPH] (EC 1.3.1.34).
- VC2105. Site: ATGAGGTCTGACCAGAA at -33 (score 4.7). Genes: VC2105 (VSAL_I0834): Thioesterase/thiol ester dehydrase-isomerase.
- fadE2. Site: AACTAGTTAGACCTCTT at -114 (score 5.3). Genes: fadE2 (VSAL_I2395): Acyl-CoA dehydrogenase, short-chain specific (EC 1.3.99.2).
- plsB. Site: AAAAGGTTTGACCAGTT at -95 (score 4.6). Genes: plsB (VSAL_I2894): Glycerol-3-phosphate acyltransferase (EC 2.3.1.15).
- fadB-fadA. Site: AACTGGTCAAACCAGGC at -68 (score 4.6). Genes: fadB (VSAL_I2974): Enoyl-CoA hydratase (EC 4.2.1.17); fadA (VSAL_I2973): 3-ketoacyl-CoA thiolase (EC 2.3.1.16).

Regulon: FadR regulon
Biological process: Fatty acid degradation
Effector: Palmitoyl-CoA; Oleoyl-CoA
Regulator family: GntR/Others
Regulator locus tag: VSAL_I2147
Regulog: FadR - Vibrionales
